Reaction: (1S,2R,4R)-neoisodihydrocarveol + NADP(+) = (S)-(-)-citronellal + NADPH
Not balanced or not checked.

The same reaction in each source database:
- ModelSEED: NADP + H+ + (1S,2R,4R)-Neoiso-dihydrocarveol = NADPH + (S)-(-)-Citronellal

Names: alcohol dehydrogenase [NAD(P)+]; ALCOHOL-DEHYDROGENASE-NADP+-RXN.c.metaexp.CPD-10031_CPD-7986_NADP_NADPH; alcohol dehydrogenase [NAD(P)]; alcohol:NAD(P)+ oxidoreductase; aldehyde reductase (NADPH/NADH); retinal reductase; alcohol dehydrogenase [NAD(P)(+)]
EC numbers: 1.1.1.71 (alcohol dehydrogenase [NAD(P)(+)])
Source identifiers: ModelSEED rxn35796
MetaNetX MNXR181132
